Reaction: AH2 (MNXM1102421) + 2 nitric oxide (MNXM1107902) = A (MNXM35) + nitrous oxide (MNXM738430) + H2O (WATER)
Not balanced or not checked.
Compounds:
- AH2 (MNXM1102421; seedM:cpd11610)
- nitric oxide (MNXM1107902; chebi:16480), NO, charge 0, SMILES [N]=O
- A (MNXM35; chebi:13193), H4*, charge 0, SMILES [H][*]([H])([H])[H]
- nitrous oxide (MNXM738430; chebi:17045), N2O, charge 0, SMILES N#[N+][O-]
- H2O (WATER; mnx:WATER), H2O, charge 0, SMILES [H]O[H]

The same reaction in each source database:
- ModelSEED: 2 NO + AH2 = H2O + Nitrous oxide + A

Names: nitrous-oxide:ferricytochrome-c oxidoreductase; R00294; nitric-oxide reductase (cytochrome c)
EC numbers: 1.7.2.5 (nitric-oxide reductase (cytochrome c))
Source identifiers: ModelSEED rxn05801
MetaNetX MNXR135037
